Exocyst Sec10 is Involved in Basolateral Protein Translation and Translocation in the Endoplasmic Reticulum
Exocyst Sec10 is Involved in Basolateral Protein Translation and Translocation in the Endoplasmic Reticulum. Soo Young Choi, et al. Nephron Exp Nephrol. ;120(4):e134-e140. PMC3740206, F4

The exocyst complex (comprised of Sec3, 5, 6, 8, 10, 15, Exo70, and Exo84) acts at the first stage of the secretory pathway, where it regulates the translocon in the ER, most likely by phosphorylation of Sec61β, for synthesis of basolateral proteins. The exocyst also acts at the final stages of the secretory pathway to target and dock vesicles carrying basolateral proteins, such as VSVG, at the region just below the tight junction, and ciliary proteins, such as IFT20, at the primary cilium. Sec10 and Sec15 act as a bridge between the Rab GTPase Rab8, found on the surface of the secretory vesicles carrying polarized proteins, and the rest of the exocyst complex, which is in contact with the plasma membrane. The green channel in the ER represents the translocon, which includes Sec61β, and the small red circles in the ER represent the phosphorylation of Sec61β.
